An enzyme

Reaction
  chlorophyllide a + H2O = 8-ethyl-12-methyl-3-vinyl-bacteriochlorophyllide d + methanol + CO2

Reactions in KEGG
  Chlorophyllide + H2O <=> 8-Ethyl-12-methyl-3-vinylbacteriochlorophyllide d + Methanol + CO2 (R09061)

Substrates
  chlorophyllide a; H2O

Products
  8-ethyl-12-methyl-3-vinyl-bacteriochlorophyllide d; methanol; CO2

Pathways
  Porphyrin metabolism (map00860)
  Biosynthesis of secondary metabolites (map01110)

Name of this enzyme: chlorophyllide a hydrolase
EC 3.1.1.100
Class: Hydrolases > Acting on ester bonds > Carboxylic-ester hydrolases
Systematic name: chlorophyllide-a hydrolase
Also called: bciC (gene name)

Comment
  This enzyme, found in green sulfur bacteria (Chlorobiaceae) and green filamentous bacteria (Chloroflexaceae), catalyses the first committed step in the biosynthesis of bacteriochlorophylls c, d, and e, the removal of the C-132-methylcarboxyl group from chlorophyllide a. The reaction is very similar to the conversion of pheophorbide a to pyropheophorbide a during chlorophyll a degradation, which is catalysed by EC 3.1.1.82, pheophorbidase.

Orthologs
  chlorophyllide a hydrolase (bciC, K21058)

History
  EC 3.1.1.100 created 2016

References
  Liu Z and Bryant DA. Identification of a gene essential for the first committed step in the biosynthesis of bacteriochlorophyll c. J Biol Chem 286:22393-402 (2011) PMID:21550979
